MNXR194412: reaction in the MetaNetX namespace

Reaction: AH2 + chrodrimanin H = chrodrimanin F + A
Not balanced or not checked.
Compounds:
- AH2 (MNXM1105763; chebi:17499), H4*, charge 0, SMILES [H][*]([H])([H])[H]
- chrodrimanin H (MNXM1119467; chebi:156416), C25H32O6, charge 0, SMILES C[C@@H]1CC2=C3C[C@H]4[C@@]5(C)CCC(=O)C(C)(C)[C@@H]5C[C@H](O)[C@]4(C)OC3=CC(O)=C2C(=O)O1
- chrodrimanin F (MNXM1119466; chebi:156415), C25H34O6, charge 0, SMILES C[C@@H]1CC2=C3C[C@H]4[C@@]5(C)CC[C@H](O)C(C)(C)[C@@H]5C[C@H](O)[C@]4(C)OC3=CC(O)=C2C(=O)O1
- A (MNXM35; chebi:13193), H4*, charge 0, SMILES [H][*]([H])([H])[H]

The same reaction in each source database:
- Rhea 65328: chrodrimanin F + A = chrodrimanin H + AH2
